# Sennoside A
KEGG compound C10404

[Properties]
- Formula: C42H38O20
- Exact mass: 862.1956
- Mol weight: 862.74

[Classification]
- Lipids > PK  Polyketides > PK13 Aromatic polyketides > PK1304 Anthracenes and phenanthrenes
- Phytochemical compounds > Polyketides > Anthraquinones > Anthrone type
- Glycosides > O-glycosides > Anthraquinone glycosides
- Dietary phytochemicals [br08012.html] > Other phytochemicals

[Cross-references]
- CAS: 81-27-6
- PubChem: 12590
- ChEBI: 9112
- LIPIDMAPS: LMPK13040016
- KNApSAcK: C00002863
- J-GLOBAL: J215.250I
